Pathway figure: Select alterations affecting amino acid metabolism in Alzheimer's disease brain
Paper: Amino Acid Catabolism in Alzheimer's Disease Brain: Friend or Foe?. Jeddidiah W. D. Griffin, et al. Oxid Med Cell Longev. 2017;2017:5472792. PMC5316456, F2

Caption: Select alterations affecting amino acid metabolism in Alzheimer's disease brain. (a) Several pathogenic processes occurring in Alzheimer's disease brain. The bold arrow indicates that tryptophan metabolism in the kynurenine pathway may be increased relative to the serotonin pathway in AD, contributing to the lower tryptophan levels observed. (b) Select mechanisms through which the Alzheimer's disease brain attempts to maintain homeostasis when faced with decreased glucose catabolism and increased amino acid catabolism and ammonia levels.
